Photodynamic therapy-induced NFE2L2 (NRF2) survival signaling
Homo sapiens pathway, WikiPathways WP3612
Classified as: altered regulatory pathway; cancer

Photodynamic therapy may induce an antioxidant response mediated by NFE2L2.


Proteins on this pathway have targeted assays available via the CPTAC Assay Portal.

How the pathway is wired (the order is not curated; it follows the arrows of the diagram):
1. (MAPK12, MAPK13, MAPK11, MAPK14) leads to NFE2L2
2. NFE2L2 leads to NFE2L2 [nucleus]
3. MAPK8 leads to NFE2L2
4. (KEAP1, NFE2L2) leads to NFE2L2
5. (JUN, FOS, NFE2L2) -> Multidrug resistance (ABCG2, ABCC3, ABCC2, ABCC4, ABCC6) (transcription/translation)
6. (JUN, FOS, NFE2L2) -> Antioxidant synthesis/recycling (GCLM, GCLC, GSTP1, HMOX1) (transcription/translation)
7. (JUN, FOS, NFE2L2) -> Neutralization of toxins (EPHX1, CES1, NQO2, SRXN1, NQO1) (transcription/translation)

Also drawn, without a connecting line: KEAP1 {OH}

Members (23): GCLM, GCLC, GSTP1, JUN, ABCG2, FOS, ABCC3, ABCC2, KEAP1, ABCC4, ABCC6, HMOX1, MAPK12, MAPK13, MAPK11, NFE2L2, MAPK14, MAPK8, EPHX1, CES1, NQO2, SRXN1, NQO1

Diagram labels: ROS; Gene transcription
References:
- Broekgaarden M et al. (2015) Tumor cell survival pathways activated by photodynamic therapy: a molecular basis for pharmacological inhibition strategies. Cancer Metastasis Rev. PMID 26516076
- Weijer R et al. (2015) Low-power photodynamic therapy induces survival signaling in perihilar cholangiocarcinoma cells. BMC Cancer. PMID 26705830